A glycan

## Properties
- Mass: 1031.9
- Composition: (GlcNAc)1 (Man)5

Name of this glycan: (GlcNAc)1 (Man)5
KEGG glycan G03050
